One subsystem of Koduru2022 - Lactococcus lactis subsp. lactis IL1403 (BioModels MODEL2210190010), a genome-scale metabolic model of Lactococcus lactis: 3 reactions and 8 genes.

1. CDP ribitol phosphoribitoltransferase 25 units with ribitol P, EC 2.7.8.14
   25 CDPribitol + Undecaprenyl diphospho N acetylglucosamine N acetylmannosamine glycerolphosphate -> 25 CMP + 25 H + undecaprenyl teichoic acid with ribitol  (cytoplasm)
   Genes: COBRAProtein144 [L152603] and COBRAProtein143 [L138756] and COBRAProtein142 [L137446]

2. D-Alanine ribitol teichoic acid ligase
   teichoic acid containing ribitol-P + 25 D-Alanine + 25 ATP -> ribitol teichoic acid (n=25) with D-Ala substitutions + 25 ADP + 25 Phosphate  (cytoplasm)
   Genes: (COBRAProtein141 [L91510] and COBRAProtein165 [L90287] and COBRAProtein140 [L90005] and COBRAProtein164 [L88729]) or (COBRAProtein141 [L91510] and COBRAProtein165 [L90287] and COBRAProtein140 [L90005] and COBRAProtein164 [L88729])

3. Glucose ribitol teichoic acid ligase
   teichoic acid containing ribitol-P + 25 UDPglucose -> ribitol teichoic acid (n=25) with glucose substitutions + 25 H + 25 UDP  (cytoplasm)
   Genes: COBRAProtein569 [L2829] or COBRAProtein569 [L2829]

Subsystem: Wall teichoic acid biosynthesis